Glycosphingolipid biosynthesis

Organism: Homo sapiens
Source: Reactome R-HSA-9840309; GO: glycosphingolipid biosynthetic process (GO:0006688)

Part of: Glycosphingolipid metabolism

The steps involved in the synthesis of glycosphingolipids (sphingolipids with one or more sugars attached) are annotated here (the topic is reviewed by Sandhoff & Sandhoff, 2018; Sandhoff et al, 2018).
PMID: 29802621, 29747811

Steps, following the curated links (steps without a link are placed after those that make their inputs):

1. B4GALNT1 dimer transfers GalNAc to gangliosides
Gangliosides are part of the family of glycosphingolipids and are components of the synaptic plasma membrane involved in synaptic plasticity, signal transduction, and endocytosis, processes for CNS development. Complex gangliosides (G) can be mono- (M), di- (D), and tri- (T) sialic acid-containing glycosphingolipids generated by sequential glycosylations in the ER and Golgi. Beta-1,4 N-acetylgalactosaminyltransferase 1 (B4GALNT1), a homodimeric protein (Li et al. 2000) residing on the Golgi membrane, catalyses the transfer of N-acetyl-galactosamine (GalNAc) to gangliosides GM3, GD3, GT3, SM3, and LacCer by a beta-1,4 linkage to produce GM2, GD2, GT2, SM2, and GA2 (Nagata et al., 1992; Yamashiro et al., 1995; reviewed in Sandhoff & Sandhoff, 2018). Defects in B4GALNT1 can cause spastic paraplegia 26 (SPG26, MIM:609195), a neurodegenerative disorder characterized by a slow, gradual, progressive weakness and spasticity of the lower limbs (Boukhris et al., 2013).
Inputs: GD3,GM3,GT3,SM3,LacCer [Golgi membrane] + UDP-GalNAc [Golgi lumen]
Outputs: GD2,GM2, GA2,GT2,SM2 [Golgi membrane] + H+ [Golgi lumen] + UDP [Golgi lumen]
Catalyst: B4GALNT1 dimer [Golgi membrane], (N-acetylneuraminyl)-galactosylglucosylceramide N-acetylgalactosaminyltransferase activity (EC 2.4.1.92)
Where:
  GD3,GM3,GT3,SM3,LacCer = any of GD3, GM3, LacCer-d18, GT3, SM3
  GD3 = alpha-Neu5NAc-(2->8)-alpha-Neu5NAc-(2->3)-beta-D-Gal-(1->4)-beta-D-Glc-(1<->1')-Cer
  GM3 = alpha-N-acetylneuraminosyl-(2->3)-beta-D-galactosyl-(1->4)-beta-D-glucosyl-(1<->1')-N-acylsphingosine(1-)
  LacCer-d18 = beta-D-galactosyl-(1->4)-beta-D-glucosyl-(1<->1)-N-acylsphingosine
  GT3 = alpha-N-acetylneuraminosyl-(2->8)-alpha-N-acetylneuraminosyl-(2->8)-alpha-N-acetylneuraminosyl-(2->3)-beta-D-galactosyl-(1->4)-beta-D-glucosyl-(1<->1')-N-acylsphingosine(3-)
  SM3 = beta-D-3-sulfogalactosyl-(1->4)-beta-D-glucosyl-(1<->1')-ceramide(1-)
  UDP-GalNAc = UDP-N-acetyl-D-galactosamine(2-)
  GD2,GM2, GA2,GT2,SM2 = any of GD2, GM2, GA2-d18, GT2, SM2
  GD2 = beta-D-GalNAc-(1->4)-[alpha-Neu5Ac-(2->8)-alpha-Neu5Ac-(2->3)]-beta-D-Gal-(1->4)-beta-D-Glc-(1<->1')-Cer
  GM2 = N-acetyl-beta-D-galactosaminyl-(1->4)-[alpha-N-acetylneuraminyl-(2->3)]-beta-D-galactosyl-(1->4)-beta-D-glucosyl-(1<->1)-ceramide(1-)
  GA2-d18 = N-acetyl-beta-D-galactosaminyl-(1->4)-beta-D-galactosyl-(1->4)-beta-D-glucosyl-(1<->1')-N-stearoylsphingosine
  GT2 = beta-GalNAc-(1->4)-[alpha-Neu5Ac-(2->8)-alpha-Neu5Ac-(2->8)-alpha-Neu5Ac-(2->3)]-beta-Gal-(1->4)-beta-Glc-(1->1')-Cer(3-)
  SM2 = N-acetyl-beta-D-galactosaminyl-(1->4)-beta-D-3-sulfogalactosyl-(1->4)-beta-D-glucosyl-(1<->1')-ceramide(1-)
  B4GALNT1 dimer = complex of 2 B4GALNT1
PMID: 29802621, 1601877, 7890749, 11018043, 23746551
Followed by: step 2
Leads on, in another pathway, to: Vesicles transport GSL from Golgi to plasma membrane (in Glycosphingolipid transport)

2. B3GALT4 transfers Gal to gangliosides
Beta-1,3-galactosyltransferase 4 (B3GALT4) transfers galactose (Gal) from UDP-alpha-D-galactose (UDP-Gal) to the β1,3 position of the beta-N-acetylglucosamine (β-GlcNAc) residue on gangliosides GM2/GD2/GA2 to form gangliosides GM1/GD1b/GA1 (Amado et al., 1998; reviewed in Hennet, 2002).
Inputs: UDP-Gal [Golgi lumen] + GM2,GD2,GA2 [Golgi membrane]
Outputs: H+ [Golgi lumen] + GM1,GD1b,GA1 [Golgi membrane] + UDP [Golgi lumen]
Catalyst: B3GALT4 [Golgi membrane], N-acetyl-beta-D-glucosaminide beta-(1,3)-galactosyltransferase activity (EC 2.4.1.86)
Where:
  UDP-Gal = UDP-alpha-D-galactose(2-)
  GM2,GD2,GA2 = any of GA2-d18, GD2-d18, GM2
  GD2-d18 = beta-GalNAc-(1->4)-[alpha-Neu5Ac-(2->8)-alpha-Neu5Ac-(2->3)]-beta-Gal-(1->4)-beta-Glc-(1<->1')-Cer(2-)
  GM1,GD1b,GA1 = any of GA1-d18, GD1b, GM1 ganglioside
  GA1-d18 = beta-D-galactosyl-(1->3)-N-acetyl-beta-D-galactosaminyl-(1->4)-beta-D-galactosyl-(1->4)-beta-D-glucosyl-(1<->1')-N-stearoylsphingosine
  GD1b = beta-Gal-(1->3)-beta-GalNAc-(1->4)-[alpha-Neu5Ac-(2->8)-alpha-Neu5Ac-(2->3)]-beta-Gal-(1->4)-beta-Glc-(1<->1')-Cer(2-)
  GM1 ganglioside = alpha-N-acetylneuraminosyl-(2->3)-[beta-D-galactosyl-(1->3)-N-acetyl-beta-D-galactosaminyl-(1->4)]-beta-D-galactosyl-(1->4)-beta-D-glucosyl-(1<->1')-ceramide(1-)
PMID: 9582303, 12222957
Followed by: step 5, step 3
Leads on, in another pathway, to: Vesicles transport GSL from Golgi to plasma membrane (in Glycosphingolipid transport)

3. ST3GAL2,3 transfer Neu5Ac to gangliosides
The alpha-2,3-sialyltransferases 2 and 3 (ST3GAL2,3) transfer a sialic acid (Neu5Ac) moiety to the terminal galactosyl (Gal-R) residue of gangliosides GM1, GA1, and GD1b to produce GD1a, GM1b, and GT1a. Neu5Ac is added to Gal-R via an alpha-2,3 linkage (Kim et al., 1996; Grahn et al., 2002; Sturgill et al., 2012). Gangliosides localize to the plasma membrane via vesicle transport, endocytosis, and exocytosis. Defects in ST3GAL3 cause an intellectual developmental disorder (MRT12, MIM:611090; reviewed by Khamirani et al., 2021).
Inputs: CMP-Neu5Ac [Golgi lumen] + GM1,GD1b,GA1 [Golgi membrane]
Outputs: H+ [Golgi lumen] + CMP [Golgi lumen] + GD1a,GM1b,GT1b [Golgi membrane]
Catalyst: ST3GAL2,3 [Golgi membrane], beta-galactoside (CMP) alpha-2,3-sialyltransferase activity (EC 2.4.3.4)
Where:
  CMP-Neu5Ac = CMP-N-acetyl-beta-neuraminate(2-)
  CMP = cytidine 5'-monophosphate(2-)
  GD1a,GM1b,GT1b = any of GD1a, GM1b, GT1b
  GD1a = alpha-N-acetylneuraminosyl-(2->3)-beta-D-galactosyl-(1->3)-N-acetyl-beta-D-galactosaminyl-(1->4)-[alpha-N-acetylneuraminosyl-(2->3)]-beta-D-galactosyl-(1->4)-beta-D-glucosyl-(1<->1')-ceramide(2-)
  GM1b = alpha-Neu5Ac-(2->3)-beta-D-Gal-(1->3)-beta-D-GalNAc-(1->4)-beta-D-Gal-(1->4)-beta-D-Glc-(1<->1')-Cer(1-)
  GT1b = alpha-Neu5Ac-(2->3)-beta-Gal-(1->3)-beta-GalNAc-(1->4)-[alpha-Neu5Ac-(2->8)-alpha-Neu5Ac-(2->3)]-beta-Gal-(1->4)-beta-Glc-(1<->1')-Cer(3-)
  ST3GAL2,3 = any of ST3GAL2, ST3GAL3
PMID: 34022416, 8920913, 22735313, 12815231
Followed by: step 4
Leads on, in another pathway, to: Vesicles transport GSL from Golgi to plasma membrane (in Glycosphingolipid transport)

4. ST6GALNAC5,6 transfer Neu5Ac to GM1b
Alpha-2,6-sialyltransferases 5 and 6 (ST6GALNAC5,6) transfer a sialic acid (Neu5Ac) moiety to the terminal N-acetylgalactosaminyl (GalNAc) residue of ganglioside GM1b to produce ganglioside GD1alpha (GD1α). Neu5Ac is added to GalNAc-R via an alpha-2,6 linkage (Ikehara et al. 1999, Tsuchida et al. 2003). To date, the specific function of α-series gangliosides is poorly understood.
Inputs: CMP-Neu5Ac [Golgi lumen] + GM1b [Golgi membrane]
Outputs: H+ [Golgi lumen] + GD1alpha [Golgi membrane] + CMP [Golgi lumen]
Catalyst: ST6GALNAC5,6 [Golgi membrane], alpha-N-acetylgalactosaminide alpha-2,6-sialyltransferase activity (EC 2.4.3.3)
Where:
  GD1alpha = alpha-Neu5Ac-(2->3)-beta-D-Gal-(1->3)-[alpha-Neu5Ac-(2->6)]-beta-D-GalNAc-(1->4)-beta-D-Gal-(1->4)-beta-D-Glc-(1<->1')-Cer(2-)
  ST6GALNAC5,6 = any of ST6GALNAC5, ST6GALNAC6
PMID: 10601645, 12668675
Leads on, in another pathway, to: Vesicles transport GSL from Golgi to plasma membrane (in Glycosphingolipid transport)

5. FUT1,2 transfer fucose to gangliosides
Galactoside 2-α-L-fucosyltransferase 1 and 2 (FUT1,2 aka α-1,2-fucosyltransferase 1,2) transfer a fucose (Fuc) sugar to the galactose (Gal) sugar of gangliosides GA1 and GM1 to form FucGA1 and FucGM1, but also the equivalent derivatives of glycoproteins (H antigen; Larsen et al. 1990; Kelly et al., 1995).
Inputs: GDP-Fuc [Golgi lumen] + GM1,GA1 [Golgi membrane]
Outputs: GDP [Golgi lumen] + H+ [Golgi lumen] + Fuc-GM1, Fuc-GA1 [Golgi membrane]
Catalyst: FUT1,2 [Golgi membrane], fucosyltransferase activity (EC 2.4.1)
Where:
  GDP-Fuc = GDP-beta-L-fucose(2-)
  GM1,GA1 = any of GA1, GM1 ganglioside
  GA1 = beta-D-galactosyl-(1->3)-N-acetyl-beta-D-galactosaminyl-(1->4)-beta-D-galactosyl-(1->4)-beta-D-glucosyl-(1<->1')-Cer
  Fuc-GM1, Fuc-GA1 = any of Fuc-GM1, Fuc-GA1
  Fuc-GM1 = alpha-L-Fuc-(1->2)-beta-D-Gal-(1->3)-beta-D-GlcNAc-(1->4)-[alpha-Neu5Ac-(2->3)]-beta-D-Gal-(1->4)-beta-D-Glc-Cer(1-)
  Fuc-GA1 = alpha-L-Fuc-(1->2)-beta-D-Gal-(1->3)-beta-D-GalNAc-(1->4)-beta-D-Gal-(1->4)-beta-D-Glc-Cer
  FUT1,2 = any of FUT1, FUT2
PMID: 2118655, 7876235
Leads on, in another pathway, to: Vesicles transport GSL from Golgi to plasma membrane (in Glycosphingolipid transport)

6. UGCG transfers glucose to ceramide
Ceramide glucosyltransferase (UGCG, CGT, GCS) catalyzes the first glycosylation step in glycosphingolipid biosynthesis by transferring glucose to ceramide (Ichikawa et al. 1996). UGCG is localized on the cytosolic part of the cis-Golgi membrane. The cytosolic PLEKHA8 (FAPP2) will transport the product GlcCer to the plasma membrane. GlcCer is also transported to the inside of the Golgi membrane by MDR1 ("flipping"; Fabiana de Rosa et al., 2004; Eckford & Sharom, 2005; reviewed by Liu & Li, 2013).
Inputs: UDP-Glc [Golgi lumen] + CERA-d18 [Golgi membrane]
Outputs: GlcCer [Golgi membrane] + H+ [Golgi lumen] + UDP [Golgi lumen]
Catalyst: UGCG [Golgi membrane], ceramide glucosyltransferase activity (EC 2.4.1.80)
Where:
  UDP-Glc = UDP-alpha-D-glucose(2-)
  CERA-d18 = N-acylsphingosine
  GlcCer = beta-D-glucosyl-N-acylsphingosine
PMID: 8643456, 23290777, 15799713, 14662772
Followed by: step 7
Leads on, in another pathway, to: PLEKHA8 catalyzes transport of GlcCer to plasma membrane (in Glycosphingolipid transport); Vesicles transport GSL from Golgi to plasma membrane (in Glycosphingolipid transport)

7. B4GALT5/6 transfer Gal to GlcCer
Beta-1,4-galactosyltransferases 5 and 6 (B4GALT5/6) catalyze the transfer of galactose from UDP-α-D-galactose onto glucosylceramide (GlcCer) to produce lactosylceramide (LacCer). LacCer is the primary precursor in the biosynthesis of complex glycosphingolipids (Tokuda et al., 2013; Yamaji & Hanada, 2014; reviewed by Chatterjee et al., 2021).
Inputs: UDP-Gal [Golgi lumen] + GlcCer [Golgi membrane]
Outputs: H+ [Golgi lumen] + UDP [Golgi lumen] + LacCer-d18 [Golgi membrane]
Catalyst: B4GALT5/6 [Golgi membrane], UDP-galactose:glucosylceramide beta-1,4-galactosyltransferase activity (EC 2.4.1.274)
Where:
  B4GALT5/6 = any of B4GALT5:Mn2+, B4GALT6:Mn2+
  B4GALT5:Mn2+ = complex of Mn2+, B4GALT5
  B4GALT6:Mn2+ = complex of B4GALT6, Mn2+
PMID: 24498430, 23882130, 33673027
Followed by: step 13, step 10, step 8
Leads on, in another pathway, to: Vesicles transport GSL from Golgi to plasma membrane (in Glycosphingolipid transport)

8. A4GALT transfers galactose to LacCer
Lactosylceramide 4-alpha-galactosyltransferase (globotriaosylceramide (Gb3)/CD77 synthase, A4GALT) transfers a D-alpha-galactose moiety from UDP-alpha-D-galactose onto the 4-position of the beta-galactose residue of lactosylceramide (LacCer) to produce globoside (Gb3Cer). The reaction starts the biosynthesis of globo series glycolipids, which are present on erythrocytes, forming the P1PK blood group system, and may play a role in cancer of other tissues (Kojima et al., 2000; Iwamura et al., 2003).
Inputs: UDP-Gal [Golgi lumen] + LacCer-d18 [Golgi membrane]
Outputs: Gb3Cer [Golgi membrane] + H+ [Golgi lumen] + UDP [Golgi lumen]
Catalyst: A4GALT [Golgi membrane], lactosylceramide 4-alpha-galactosyltransferase activity (EC 2.4.1.228)
Where:
  Gb3Cer = alpha-D-galactosyl-(1->4)-beta-D-galactosyl-(1->4)-beta-D-glucosylceramide
PMID: 10748143, 12888565
Followed by: step 9
Leads on, in another pathway, to: Vesicles transport GSL from Golgi to plasma membrane (in Glycosphingolipid transport)

9. B3GALNT1 transfers GalNAc to Gb3Cer to form Gb4Cer
Globosides are a type of glycosphingolipid with more than one sugar as the side chain of ceramide, usually a combination of N-acetylgalactosamine, D-glucose or D-galactose. They are components of cellular membranes, especially of the kidneys, red blood cells, blood serum, liver and spleen. Globoside synthesis (and therefore accummulation) increases in pathological conditions including neurodegenerative disorders, immune diseases and cancer. UDP-GalNAc:beta-1,3-N-acetylgalactosaminyltransferase 1 (B3GALNT1, B3GALT3) is a Golgi membrane-associated protein that can add N-acetylgalactosamine (GalNAc) to globotriaosylceramide (Gb3Cer) to form Gb4Cer (Okajima et al. 2000, Amado et al. 1998).
Inputs: Gb3Cer [Golgi membrane] + UDP-GalNAc [Golgi lumen]
Outputs: Gb4Cer [Golgi membrane] + H+ [Golgi lumen] + UDP [Golgi lumen]
Catalyst: B3GALNT1 [Golgi membrane], galactosylgalactosylglucosylceramide beta-D-acetylgalactosaminyltransferase activity (EC 2.4.1.79)
Where:
  Gb4Cer = N-acetyl-beta-D-galactosaminyl-(1->3)-alpha-D-galactosyl-(1->4)-beta-D-galactosyl-(1->4)-beta-D-glucosyl-(1<->1')-ceramide
PMID: 9582303, 10993897
Leads on, in another pathway, to: Vesicles transport GSL from Golgi to plasma membrane (in Glycosphingolipid transport)

10. B3GNT5 transfers GlcNAc to LacCer
Lactosylceramide 1,3-N-acetyl-beta-D-glucosaminyltransferase (B3GNT5) transfers a N-acetylglucosaminyl (GlcNAc) moiety from UDP-GlcNAc to lactosylceramide, to form lactotriaosylceramide (Lc3Cer), the precursor to lacto- or neolacto-series glycolipids, which are intermediates in the biosynthesis of HNK-1 and Lewis X carbohydrate residues (Togayachi et al., 2001; Togayachi et al., 2010).
Inputs: UDP-GlcNAc [Golgi lumen] + LacCer-d18 [Golgi membrane]
Outputs: H+ [Golgi lumen] + Lc3Cer [Golgi membrane] + UDP [Golgi lumen]
Catalyst: B3GNT5 [Golgi membrane], lactosylceramide 1,3-N-acetyl-beta-D-glucosaminyltransferase activity (EC 2.4.1.206)
Where:
  UDP-GlcNAc = UDP-N-acetyl-alpha-D-glucosamine(2-)
  Lc3Cer = N-acetyl-beta-D-glucosaminyl-(1->3)-beta-D-galactosyl-(1->4)-beta-D-glucosylceramide(d18:1(4E))
PMID: 11283017, 20547865
Leads on, in another pathway, to: Vesicles transport GSL from Golgi to plasma membrane (in Glycosphingolipid transport)

11. UGT8 transfers Gal from UDP-Gal to CERA
2-hydroxyacylsphingosine 1-beta-galactosyltransferase (UGT8, GCS) catalyzes the transfer of galactosyl moiety from UDP-galactose (UDP-Gal) to ceramide (CERA), an essential step in the biosynthesis of galactocerebrosides (GalCer), which are abundant sphingolipids of the myelin membrane of the CNS and PNS. UGT8 localizes to the luminal part of the endoplasmic reticulum (ER) membrane (Kapitonov & Yu, 1997; Sprong et al., 1998; reviewed by Liu & Li, 2013).
Inputs: ceramide [endoplasmic reticulum membrane] + UDP-Gal [endoplasmic reticulum lumen]
Outputs: UDP [endoplasmic reticulum lumen] + H+ [endoplasmic reticulum lumen] + GalCer [endoplasmic reticulum membrane]
Catalyst: UGT8 [endoplasmic reticulum membrane], N-acylsphingosine galactosyltransferase activity (EC 2.4.1.47)
Where:
  ceramide = N-acylsphingoid
  GalCer = galactosylceramide
PMID: 9748263, 9125199, 23290777
Follows, from another pathway: SMPD2 and 3 hydrolyze sphingomyelin (plasma membrane) (in Glycosphingolipid catabolism); GBA2 hydrolyzes GlcCer (plasma membrane) (in Glycosphingolipid catabolism); ENPP7 hydrolyzes sphingomyelin (in Glycosphingolipid catabolism)
Followed by: step 12, step 13
Leads on, in another pathway, to: CLN3 transports GalCer to plasma membrane (in Glycosphingolipid transport); Vesicles transport GSL from Golgi to plasma membrane (in Glycosphingolipid transport)

12. ST3GAL5 transfers NeuNAc to ceramides
Following its biosynthesis, a fraction of GalCer reaches the lumen of the Golgi and is reacted with cytidine-5′-monophospho-N-acetylneuraminic acid by the action of the sialyltransferase ST3GAL5 to form N-acetylneuraminyl-GalCer (GM4; sialyl-GalCer) (Shanker and Pieringer, 1983; Ishii et al., 1998; reviewed by Liu & Li, 2013). ST3GAL5 also catalyzes the sialylation of lactosylceramide (LacCer) to ganglioside GM3 and the sialylation of gangliosides GA1/GA2 to gangliosides GM1/GM2. The process is localized in the Golgi membrane (Allende et al., 2000; Stern et al., 2000; Berselli et al., 2006). Deficiencies in ST3GAL5 are the cause of "Salt and Pepper" developmental regression syndrome (SPDRS, MIM:609056; Aoki et al., 2019; reviewed by Inamori & Inokuchi, 2022).
Inputs: CMP-Neu5Ac [Golgi lumen] + LacCer/GalCer/GA1/GA2 [Golgi membrane]
Outputs: H+ [Golgi lumen] + GM1/2/3/4 [Golgi membrane] + CMP [Golgi lumen]
Catalyst: ST3GAL5 [Golgi membrane], beta-galactoside (CMP) alpha-2,3-sialyltransferase activity (EC 2.4.3.4)
Where:
  LacCer/GalCer/GA1/GA2 = any of GA1-d18, GA2-d18, GalCer, LacCer-d18
  GM1/2/3/4 = any of GM1-d18, GM2-d18, GM3, GM4
  GM1-d18 = ganglioside GM1(1-)
  GM2-d18 = ganglioside GM2 (18:0) (1-)
  GM4 = N-acetyl-alpha-neuraminosyl-(2->3)-beta-D-galactosyl-(1<->1')-ceramide(1-)
PMID: 34917767, 23290777, 11030748, 35628171, 9822625, 10764824, 16934889
Follows, from another pathway: SLC35A1 exchanges CMP-Neu5Ac for CMP (in Transport of nucleotide sugars)
Leads on, in another pathway, to: Vesicles transport GSL from Golgi to plasma membrane (in Glycosphingolipid transport)

13. GAL3ST1 transfers sulfate to GalCer,LacCer
Galactosylceramide sulfotransferase (GAL3ST1, CST) catalyzes the transfer of sulfate from phosphoadenylylsulfate (PAPS) onto position 3 of beta-galactosyl residues in glycerolipids and sphingolipids yielding sulfogalactoceramide (sulfatide) or sulfo-LacCer (SM3), and adenosine-3',5'-bisphosphate (Honke et al., 1996, 1997). Sulfatides are abundant but not essential in the myelin sheath. GAL3ST1 deficiency leads to the arrest of spermatogenesis. It ameliorates L-selectin-dependent monocyte infiltration in renal interstitial inflammation, indicating that sulfatide is an endogenous ligand of L-selectin (reviewed by Honke, 2013).
Inputs: PAPS [Golgi lumen] + GalCer,LacCer [Golgi membrane]
Outputs: H+ [Golgi lumen] + PAP [Golgi lumen] + SM3,SM4 [Golgi membrane]
Catalyst: GAL3ST1 [Golgi membrane], galactosylceramide sulfotransferase activity (EC 2.8.2.11)
Where:
  PAPS = 3'-phosphonato-5'-adenylyl sulfate(4-)
  GalCer,LacCer = any of GalCer, LacCer-d18
  PAP = adenosine 3',5'-bismonophosphate(4-)
  SM3,SM4 = any of SM3, SM4s
  SM4s = 1-(3-O-sulfonato-beta-D-galactosyl)ceramide(1-)
PMID: 23574804, 9030544, 8830034
Leads on, in another pathway, to: Vesicles transport GSL from Golgi to plasma membrane (in Glycosphingolipid transport)

14. CERK phosphorylates CERA to form C1P
Ceramide kinase (CERK) mediates the phosphorylation of ceramide (CERA) to the lipid second messenger, ceramide 1-phosphate (C1P). Although Cer species with N>12 carbon chains are better substrates, short-chain Cer species, including C2-Cer, can also be reacted. CERK is located in the plasma membrane, with CERA being supplied both by transporters from de-novo biosynthesis in the Golgi or by the hydrolysis of sphingomyelin in the plasma membrane (Sugiura et al. 2002; reviewed in Bornancin, 2011). The product C1P is involved in cancer cell growth, migration, survival, and inflammation (reviewed by Hait & Maiti, 2017).
Inputs: ceramide [plasma membrane] + ATP [cytosol]
Outputs: ADP [cytosol] + C1P [plasma membrane] + H+ [cytosol]
Catalyst: CERK [plasma membrane], ceramide kinase activity (EC 2.7.1.138)
Where:
  C1P = N-acylsphingosine 1-phosphate
PMID: 29269995, 21111813, 11956206
Follows, from another pathway: SMPD2 and 3 hydrolyze sphingomyelin (plasma membrane) (in Glycosphingolipid catabolism); GBA2 hydrolyzes GlcCer (plasma membrane) (in Glycosphingolipid catabolism); ENPP7 hydrolyzes sphingomyelin (in Glycosphingolipid catabolism)
Leads on, in another pathway, to: CPTP transports C1P from plasma membrane to Golgi membrane (in Glycosphingolipid transport); Vesicles transport GSL from Golgi to plasma membrane (in Glycosphingolipid transport)

15. ST8SIA5 transfers Neu5Ac to gangliosides
Alpha-2,8-sialyltransferase 5 (ST8SIA5) transfers N-acetylneuraminate (Neu5Ac) to terminal Neu5Ac-yl groups of gangliosides GD1a, GT1b, GM1b and GD3 to produce gangliosides GD1c, GT1a, GQ1b, and GP1c (Kono et al., 1996; Kim et al. 1997). Gangliosides localize to the plasma membrane via vesicle transport, endocytosis, and exocytosis. Three isoforms of ST8SIA5 may have different localizations and substrate specificities (Araki et al., 2022).
Inputs: GM1b,GD1a,GD3,GT1b [Golgi membrane] + CMP-Neu5Ac [Golgi lumen]
Outputs: GQ1b,GT3,GD1c,GT1a [Golgi membrane] + H+ [Golgi lumen] + CMP [Golgi lumen]
Catalyst: ST8SIA5 [Golgi membrane], alpha-N-acetylneuraminate alpha-2,8-sialyltransferase activity (EC 2.4.3.8)
Where:
  GM1b,GD1a,GD3,GT1b = any of GD1a-d18, GD3-d18, GM1b, GT1b
  GD1a-d18 = alpha-N-acetylneuraminosyl-(2->3)-beta-D-galactosyl-(1->3)-N-acetyl-beta-D-galactosaminyl-(1->4)-[alpha-N-acetylneuraminosyl-(2->3)]-beta-D-galactosyl-(1->4)-beta-D-glucosyl-(1<->1')-N-acylsphingosine(2-)
  GD3-d18 = ganglioside GD3(2-)
  GQ1b,GT3,GD1c,GT1a = any of GD1c, GQ1b, GT1a, GT3
  GD1c = alpha-Neu5Ac-(2->8)-alpha-Neu5Ac-(2->3)-beta-D-Gal-(1->3)-beta-D-GalNac-(1->4)-beta-D-Gal-(1->4)-beta-D-Glc-(1<->1')-Cer(2-)
  GQ1b = alpha-Neu5Ac-(2->8)-alpha-Neu5Ac-(2->3)-beta-Gal-(1->3)-beta-GalNAc-(1->4)-[alpha-Neu5Ac-(2->8)-alpha-Neu5Ac-(2->3)]-beta-Gal-(1->4)-beta-Glc-(1<->1')-Cer(d18:1)(4-)
  GT1a = alpha-Neu5Ac-(2->8)-alpha-Neu5Ac-(2->3)-beta-Gal-(1->3)-beta-GalNAc-(1->4)-[alpha-Neu5Ac-(2->3)]-beta-Gal-(1->4)-beta-Glc-(1<->1')-Cer(3-)
PMID: 34982351, 9199191, 8910600
Leads on, in another pathway, to: Vesicles transport GSL from Golgi to plasma membrane (in Glycosphingolipid transport)

Members (19): A4GALT, B3GALNT1, B3GALT4, B3GNT5, B4GALNT1, B4GALT5, B4GALT6, CERK, FUT1, FUT2, GAL3ST1, ST3GAL2, ST3GAL3, ST3GAL5, ST6GALNAC5, ST6GALNAC6, ST8SIA5, UGCG, UGT8